# Bulevirtide
KEGG drug group DG03116

[Members]
D11877  Bulevirtide (USAN/INN)
D11878  Bulevirtide acetate

[Comment]
ATC code: J05AX28
